# ABC3918 - Bacillales

Organism: Bacillales
Source: RegPrecise 3
Regulator type: Transcription factor
Genomes: Bacillus clausii KSM-K16 (5 genes); Bacillus halodurans C-125 (5 genes); Paenibacillus sp. JDR-2 (5 genes)
Most common sites: AATACTGTGTATGTAGATATAAACAGATGA, TATACTGTGTATATAGATATTAACACATAA, TATACTGTGTATAAGGATATACACAGTATA

Regulated gene orthologs, most conserved first:
- ABC3919 (hypothetical protein): 3 of 3 genomes (ABC3919, BH1163, Pjdr2_5298)
- ABC3918 (Transcriptional regulator, GntR family): 3 of 3 genomes (ABC3918, BH1164, Pjdr2_5297)
- ABC3917 (ABC transporter, ATP-binding protein): 3 of 3 genomes (ABC3917, BH1165, Pjdr2_5296)
- ABC3916 (ABC transporter, ATP-binding protein): 3 of 3 genomes (ABC3916, BH1166, Pjdr2_5295)
- ABC3915 (Putative ABC-type Na+ efflux pump, permease component): 3 of 3 genomes (ABC3915, BH1167, Pjdr2_5294)

Regulator family: GntR/Others
